ARF1 (SGD:S000002351)
GO-CAM causal activity model. Organism: Saccharomyces cerevisiae S288C.

Annotated activities:
- ARF1 has GTPase activity [PMID 8816753]
- ARF1 has membrane bending activity; part of COPI-coated vesicle budding [PMID 18689681]
- ARF1 acts in Golgi to plasma membrane transport [PMID 16498409]
- ARF1 acts in macroautophagy [PMID 20444982]
- ARF1 acts in endoplasmic reticulum to Golgi vesicle-mediated transport [PMID 9736713, PMID 9813082]
Other statements:
- ARF1 (located in Golgi apparatus) [PMID 14562095]
- ARF1 (located in Golgi apparatus) [PMID 20841378]
- ARF1 (located in cytosol) [PMID 26928762]